GABA-A (a6-b3-d) receptor
Type: complex
Organism: Homo sapiens
Identifier: SIGNOR-C329
Members: GABRD, GABRB3, GABRA6

Curated causal relations that act on it:
1. Oxytocin (Oxytocin-neurophysin 1 proprotein) up-regulates GABA-A (a6-b3-d) receptor (complex) (indirect).
  Evidence (PMID 33536967; Homo sapiens): OT inhibits corticotropin-releasing factor (CRF) mRNA expression at the hypothalamus, resulting in antistress and anti-anxiety effects  It has been demonstrated that the inhibitory effect of OT on CRF mRNA expression is not a direct one on CRF neurons. GABAergic neurons are present in the surroundings of the PVN (peri-PVN). These GABA-projecting neurons into the PVN inhibits CRF expression via GABAA receptors
2. DGC (complex: DTNB, DMD, LAMA2, NOS1, CAV3, SGCG, SNTA1, SNTB2, SNTB1, DAG1, SGCB, SGCA, SGCD, SNTG1, SNTG2, DTNA) up-regulates the quantity of GABA-A (a6-b3-d) receptor (complex) by binding.
  Evidence (PMID 22626542; Homo sapiens): In brain, the DGC is involved in the organisation of GABA(A) receptors (GABA(A)Rs) and aquaporin-4 (AQP4)-containing protein complexes in neurons and glia, respectively. DGC-like complexes function in the postsynaptic clustering and stabilisation of GABAARs in a subset of inhibitory GABAergic synapses.
3. gamma-aminobutyric acid (small molecule) up-regulates the activity of GABA-A (a6-b3-d) receptor (complex) by chemical activation.
  Evidence (PMID 18790874; Homo sapiens; brain): Gamma-Aminobutyric acid (GABA1), the major inhibitory neurotransmitter in the brain, exerts its action via ionotropic GABAA and metabotropic GABAB receptors. GABAA receptors (GABAA-Rs) are the major inhibitory receptors in the central nervous system (CNS).
4. hydrogencarbonate (small molecule) up-regulates the activity of GABA-A (a6-b3-d) receptor (complex) by chemical activation.
  Evidence (PMID 26136660; Homo sapiens, neuron): The raise in the intracellular bicarbonate concentration may augment the depolarizing efflux of bicarbonate upon activation of GABAA receptors; however, both transporters also extrude chloride and thereby increase the gradient for a hyperpolarizing chloride current.
5. GABRA6 (Gamma-aminobutyric acid receptor subunit alpha-6) is a component of GABA-A (a6-b3-d) receptor (complex).
  Evidence (PMID 18790874; Homo sapiens, central nervous system; brain, See table 3 for identified complexes): The assembly of GABAA-R as heteropentamers produces complex subtype heterogeneity in structure, which is the major determinant of their pharmacological profile. Evidence is greatly in favor of a pentameric receptor and most GABAA-R subtypes are formed from two copies of a single alpha, two copies of a single beta, and one copy of another subunit, such as gamma, delta, or epsilon.
6. GABRB3 (Gamma-aminobutyric acid receptor subunit beta-3) is a component of GABA-A (a6-b3-d) receptor (complex).
  Evidence (PMID 18790874; Homo sapiens; brain, See table 3 for identified complexes): The assembly of GABAA-R as heteropentamers produces complex subtype heterogeneity in structure, which is the major determinant of their pharmacological profile. Evidence is greatly in favor of a pentameric receptor and most GABAA-R subtypes are formed from two copies of a single alpha, two copies of a single beta, and one copy of another subunit, such as gamma, delta, or epsilon.
7. GABRD (Gamma-aminobutyric acid receptor subunit delta) is a component of GABA-A (a6-b3-d) receptor (complex).
  Evidence (PMID 18790874; Homo sapiens, central nervous system; brain, See table 3 for identified complexes): The assembly of GABAA-R as heteropentamers produces complex subtype heterogeneity in structure, which is the major determinant of their pharmacological profile. Evidence is greatly in favor of a pentameric receptor and most GABAA-R subtypes are formed from two copies of a single alpha, two copies of a single beta, and one copy of another subunit, such as gamma, delta, or epsilon.